Pathway figure: EMT signaling induced during P
Paper: Human Primary Epithelial Cells Acquire an Epithelial-Mesenchymal-Transition Phenotype during Long-Term Infection by the Oral Opportunistic Pathogen, Porphyromonas gingivalis. Jungnam Lee, et al. Front Cell Infect Microbiol. 2017;7:493. PMC5717492, F8
Automatic matches of the figure's words to Homo sapiens gene names (unchecked): CDH1, GSK3B, MMP2, ZEB1, CTNNB1

Caption: EMT signaling induced during P. gingivalis infection in primary OECs. Schematic diagram of the proposed EMT signaling mechanisms in OECs during long-term infection by P. gingivalis. The dotted line indicates the pathway without P. gingivalis infection and the solid lines represent the path in the presence of infection: P. gingivalis increases PI3K/Akt activation (Yilmaz et al., ; Yao et al., ) which can lead to the inactivation of GSK3β, resulting in the increased expression of Snail and Slug transcription factors. These molecular changes promote the loss of E-cadherin and nucleo-cytoplasmic accumulation of β-catenin. The three transcription factors, Snail, Slug, and β-catenin induce the increased expressions of Zeb1, Vimentin, and MMP2, 7, and 9.
